EC 3, Hydrolases (SABIO-RK enzyme)
Class: Hydrolases

Reactions measured:
- N2-Succinyl-L-arginine <-> CO2 + 2 NH3 + N2-Succinyl-L-ornithine
- H2O + Tryptamine 5'-adenosine phosphoramidate <-> AMP + Tryptamine
- H2O + Indolepropionic acyl-adenylate <-> AMP + Indole-3-propionic acid
- H2O + 2(S)-[Adenosyl-5'-(phosphorylamino)]-3-(3-indolyl)propionic acid methyl ester <-> AMP + L-Tryptophan methylester
- H2O + [2-(3-Indolyl)-1(S)-(methylcarbamoyl)ethyl]phosphoramidic acid 5'-adenosyl ester <-> AMP + L-Tryptophan methylamide
- H2O + [2-(3-Indolyl)-1(S)-carbamoylethyl]phosphoramidic acid 5'-adenosyl ester <-> AMP + L-Tryptophanamide
- H2O + [2-(3-Indolyl)-1(S)-carbamoylethyl]-(S)-thiophosphoramidic acid 5'-adenosyl ester <-> L-Tryptophanamide + Adenosine-5'-thiophosphate
- H2O + [2-(3-Indolyl)-1(S)-carbamoylethyl]-(R)-thiophosphoramidic acid 5'-adenosyl ester <-> L-Tryptophanamide + Adenosine-5'-thiophosphate
- H2O + 2(S)-[Guanosyl-5'-(phosphorylamino)]-3-(3-indolyl)propionic acid methyl ester <-> GMP + L-Tryptophan methylester
- H2O + [2-(3-Indolyl)-1(S)-(methylcarbamoyl)ethyl]phosphoramidic acid 5'-guanosyl ester <-> GMP + L-Tryptophan methylamide
- H2O + [2-(3-Indolyl)1(S)-carbamoylethyl]phosphoramidic acid 5'-guanosyl ester <-> GMP + L-Tryptophanamide
- H2O + [2-(3-Indolyl)-1(S)-carbamoylethyl]-(S)-thiophosphoramidic acid 5'-guanosyl ester <-> L-Tryptophanamide + Guanosine-5'-thiophosphate
- H2O + [2-(3-Indolyl)-1(S)-carbamoylethyl]-(R)-thiophosphoramidic acid 5'-guanosyl ester <-> L-Tryptophanamide + Guanosine-5'-thiophosphate
- H2O + 2(R)-[Adenosyl-5'-(phosphorylamino)]-3-(3-indolyl)propionic acid methyl ester <-> AMP + D-Tryptophan methylester
- H2O + [2-(3-Indolyl)-1-ethyl]phosphoramidic acid 5'-(1-β-arabinofuranosyl)adenine ester <-> Tryptamine + 1-β -Arabinofuranosyladenine monophosphate
- H2O + 2(R)-[Guanosyl-5'-(phosphorylamino)]-3-(3-indolyl)propionic acid methyl ester <-> GMP + D-Tryptophan methylester
- H2O + Tryptamine 5'-guanosine phosphoramidate <-> GMP + Tryptamine
- H2O + [2-(3-Indolyl)-1-ethyl]phosphoramidic acid 5'-(7-benzylguanosyl) ester <-> Tryptamine + 7-Benzylguanosine monophosphate
- H2O + Tryptamine 5'-hypoxanthosine phosphoramidate <-> Tryptamine + Hypoxanthosine monophosphate
- H2O + Tryptamine 5'-uridine phosphoramidate <-> UMP + Tryptamine
- H2O + Tryptamine 5'-cytidine phosphoramidate <-> CMP + Tryptamine
- H2O + Tryptamine 5'-thymidine phosphoramidate <-> Thiamine monophosphate + Tryptamine
- H2O + P1,P4-Bis(5'-adenosyl) tetraphosphate <-> ATP + AMP
- H2O + Adenosine 5'-phosphoramidate <-> NH3 + AMP
- H2O + CDP-L-glutamine <-> L-Glutamate + Cytidine diphosphoramidate
- H2O + Adenosine-5'-O-p-nitrophenylphosphoramidate <-> AMP + 4-Nitroaniline
- H2O + Canavanine <-> L-Homoserine + Hydroxyguanidine